Ortholog: HTH-type transcriptional regulator, major conjugation operon repressor
KEGG ortholog K20377
Symbol: prgX

Pathways
  Quorum sensing (map02024)

Functional classification
  KEGG Orthology (KO) > Brite Hierarchies > Protein families: genetic information processing > Transcription factors
  Transcription factors > Prokaryotic type > Helix-turn-helix > Other families

References
  Hedberg PJ et al. Identification and characterization of the genes of Enterococcus faecalis plasmid pCF10 involved in replication and in negative control of pheromone-inducible conjugation. Plasmid 35:46-57 (1996) PMID:8693026
